YWHAZ: innate immunity interactions
Curated in InnateDB. Organism: Homo sapiens.

APP interacts with YWHAZ (physical association). coimmunoprecipitation, brain, PMID 16049941
ATF1 interacts with YWHAZ (physical association). electrophoretic mobility supershift assay, PMID 24690670; pull down, PMID 24690670; chromatin immunoprecipitation assay, epithelial cell, uterine cervix, PMID 24690670
ATF2 interacts with YWHAZ (physical association). electrophoretic mobility supershift assay, PMID 24690670; pull down, PMID 24690670; chromatin immunoprecipitation assay, epithelial cell, uterine cervix, PMID 24690670
CTNNB1 interacts with YWHAZ (physical association). coimmunoprecipitation, kidney cell line, PMID 17287208; affinity chromatography technology, PMID 22912335; affinity chromatography technology, PMID 15492215
Complex of 12 interactors (physical association). anti tag coimmunoprecipitation, epithelial cell, embryonic kidney cell line, PMID 21903422
Complex of 18 interactors (physical association). pull down, epithelial cell, embryonic kidney cell line, PMID 21827211
FOXO1 interacts with YWHAZ (physical association). anti tag coimmunoprecipitation, kidney cell line, PMID 11237865; affinity chromatography technology, PMID 11237865
GCH1 interacts with YWHAZ (physical association). pull down, epithelial cell, embryonic kidney cell line, PMID 21988832; coimmunoprecipitation, epithelial cell, embryonic kidney cell line, PMID 21988832; affinity chromatography technology, PMID 21988832
HNRNPD interacts with YWHAZ (physical association). anti bait coimmunoprecipitation, head and neck squamous cell carcinoma cell line, PMID 26318153
IL7R interacts with YWHAZ (physical association). anti bait coimmunoprecipitation, CD4-positive helper T cell, PMID 20167604
IQGAP1 interacts with YWHAZ (physical association). pull down, PMID 15161933; pull down, epithelial cell, cervical cancer cell line, PMID 16161933
Mefv interacts with YWHAZ (physical association). anti tag coimmunoprecipitation, epithelial cell, embryonic kidney cell line, PMID 27482109
PRKD1 interacts with YWHAZ (physical association). pull down, PMID 12893243
Phosphorylation of YWHAZ by AKT1 (phosphorylation reaction; AKT1 as enzyme, YWHAZ as enzyme target). in-gel kinase assay, PMID 11956222
SQSTM1 physically interacts with YWHAZ (physical interaction). pull down, epithelial cell, kidney cell line, PMID 14702098
TBC1D4 interacts with YWHAZ (physical association). pull down, PMID 15161933
TSC2 interacts with YWHAZ (physical association). two hybrid, PMID 12176984; pull down, epithelial cell, cervical cancer cell line, PMID 12176984; coimmunoprecipitation, brain, PMID 12176984; two hybrid, PMID 12468542; pull down, PMID 15161933; affinity chromatography technology, PMID 22001647
TUBB interacts with YWHAZ (physical association). anti tag coimmunoprecipitation, epithelial cell, embryonic kidney cell line, PMID 15324660; affinity chromatography technology, PMID 15324660; coimmunoprecipitation, PMID 15324660
Ubiquitination reaction involving YWHAZ and UBB (ubiquitination reaction). ubiquitinase assay, T cell, T-lymphocyte cell line, PMID 24816145
YWHAZ interacts with Bad (physical association). anti tag coimmunoprecipitation, kidney cell line, PMID 10949026
YWHAZ interacts with FOXO4 (physical association). molecular sieving, PMID 14690436
YWHAZ interacts with GSK3B (physical association). pull down, kidney cell line, PMID 15073173; anti tag coimmunoprecipitation, kidney cell line, PMID 15073173
YWHAZ interacts with HIBADH (physical association). two hybrid, PMID 23840115
YWHAZ interacts with HNF1A (physical association). coimmunoprecipitation, hepatocyte, hepatoma cell line, PMID 18160415; affinity chromatography technology, PMID 18160415
YWHAZ interacts with KCMF1 (physical association). two hybrid, PMID 23840115
YWHAZ interacts with MAP3K6 (physical association). affinity chromatography technology, fibroblast, kidney cell line, PMID 19935702
YWHAZ interacts with NQO2 (physical association). two hybrid, PMID 23840115
YWHAZ interacts with PRKCE (physical association). pull down, PMID 12893243; affinity chromatography technology, PMID 11950841
YWHAZ interacts with RPTOR (physical association). anti tag coimmunoprecipitation, kidney cell line, PMID 18439900
YWHAZ interacts with SFN (physical association). pull down, PMID 15161933; affinity chromatography technology, PMID 17361185; two hybrid, PMID 23840115
YWHAZ interacts with TSC1 (physical association). pull down, epithelial cell, cervical cancer cell line, PMID 12176984; coimmunoprecipitation, brain, PMID 12176984
YWHAZ interacts with ZAK (physical association). pull down, epithelial cell, embryonic kidney cell line, PMID 21988832; coimmunoprecipitation, epithelial cell, embryonic kidney cell line, PMID 21988832; affinity chromatography technology, PMID 21988832
YWHAZ physically interacts with AKT1S1 (physical interaction). pull down, PMID 15161933
YWHAZ physically interacts with ATXN1 (physical interaction). anti tag coimmunoprecipitation, epithelial cell, cervical cancer cell line, PMID 12757707; pull down, PMID 12757707
YWHAZ physically interacts with Ksr1 (physical interaction). pull down, embryonic kidney cell line, PMID 18426801; two hybrid, PMID 9115393
YWHAZ physically interacts with MTOR (physical interaction). pull down, PMID 15161933